Type: chemical
Organism: Homo sapiens

Targets:
1. [this chemical] down-regulates the activity of EHMT1 by chemical inhibition. PMID 26320100
2. [this chemical] down-regulates the activity of EHMT2 by chemical inhibition. PMID 26320100

Regulator: 2-cyclohexyl-6-methoxy-N-(1-propan-2-yl-4-piperidinyl)-7-[3-(1-pyrrolidinyl)propoxy]-4-quinazolinamine
Identifier: CHEBI:95074